ISL2 (ISL LIM homeobox 2)
Signalling relations curated in SPIKE. Organism: Homo sapiens.

Upstream: ATR regulates (effect not stated) ISL2 by phosphorylation. QIN [Mu 2007, PMID 17478428]
Interacts with: CBX3 (IP) [PMID 16713569]; LHX3 [PMID 9452425]